Pathway figure: Integrin A3B1 Signaling through MEK/ERK Determines Alternative Polyadenylation of the MMP-9 mRNA Transcript in Immortalized Mouse Keratinocytes
Paper: Integrin α3β1 Signaling through MEK/ERK Determines Alternative Polyadenylation of the MMP-9 mRNA Transcript in Immortalized Mouse Keratinocytes. Dara S. Missan, et al. PLoS One. 2015;10(3):e0119539. PMC4353714, F7
Possible Homo sapiens genes, matched automatically to the figure's text: MMP9, MAP6, MAP2K7, MAP2K1, MAP2K2, EPHB2, MAPK1, MAPK3

Caption: (A) Integrin α3β1 activates a MEK/ERK signaling pathway that promotes selection of the proximal polyadenylation site (polyA #1) within the MMP-9 gene, thereby generating the short, more stable mRNA transcript and subsequent synthesis of MMP-9 protein. (B) In the absence of α3β1, MEK/ERK signaling is diminished and polyadenylation defaults to the distal polyadenylation site (polyA #2), thereby generating the long, ARE-containing transcript that is subject to mRNA degradation. Positions of the stop codon, AREs (yellow boxes), poly(A) signals, and poly(A+) tails are indicated.
